7,8-dihydroneopterin triphosphate biosynthesis in Oceanobacillus iheyensis (strain DSM 14371 / CIP 107618 / JCM 11309 / KCTC 3954 / HTE831)

Class: Cofactor biosynthesis

Sub-pathway: 7,8-dihydroneopterin triphosphate from GTP
Step 1 of 1: GTP cyclohydrolase FolE2, gene folE2 (OB1688), UniProt Q8EQK9, EC 3.5.4.16
  GTP + H2O = 7,8-dihydroneopterin 3'-triphosphate + formate + H(+) [RHEA:17473]
  Function: Converts GTP to 7,8-dihydroneopterin triphosphate.
  Evidence for the pathway: by sequence model
